Pathway: dTMP biosynthesis via salvage pathway
Organism: Vibrio parahaemolyticus serotype O3:K6 (strain RIMD 2210633)

Class: Pyrimidine metabolism

Sub-pathway: dTMP from thymine
Step 1 of 2: Thymidine phosphorylase, gene deoA (VP2435), UniProt Q87M23, EC 2.4.2.4
  thymidine + phosphate = 2-deoxy-alpha-D-ribose 1-phosphate + thymine [RHEA:16037]
  Function: The enzymes which catalyze the reversible phosphorolysis of pyrimidine nucleosides are involved in the degradation of these compounds and in their utilization as carbon and energy sources, or in the rescue of pyrimidine bases for nucleotide synthesis.
  Evidence for the pathway: by sequence model
